Organism: Burkholderia pseudomallei (strain 1710b)

Sub-pathway: L-methionine from L-homocysteine (MetE route)
Step 1 of 1: 5-methyltetrahydropteroyltriglutamate--homocysteine methyltransferase, gene metE (BURPS1710b_3029), UniProt Q3JPU6, EC 2.1.1.14
  5-methyltetrahydropteroyltri-L-glutamate + L-homocysteine = tetrahydropteroyltri-L-glutamate + L-methionine [RHEA:21196]
  Cofactors: Zn(2+)
  Evidence for the pathway: by sequence model

Sub-pathway: O-succinyl-L-homoserine from L-homoserine
Step 1 of 1: Homoserine O-succinyltransferase, gene metXS (BURPS1710b_0377), UniProt Q3JXB2, EC 2.3.1.46
  L-homoserine + succinyl-CoA = O-succinyl-L-homoserine + CoA [RHEA:22008]
  Location: Cytoplasm
  Evidence for the pathway: by sequence model

Pathway: L-methionine biosynthesis via de novo pathway (amino-acid biosynthesis) in Burkholderia pseudomallei (strain 1710b).
